RHEA:29367: 7-methylguanosine nucleotidase

Enzyme classification: EC 3.1.3.91, 7-methylguanosine nucleotidase
Equation: CMP + H2O = cytidine + phosphate
Left side:
- CMP [cytidine 5'-monophosphate(2−)]: CHEBI:60377; formula C9H12N3O8P, charge -2; SMILES Nc1ccn([C@@H]2O[C@H](COP(=O)([O-])[O-])[C@@H](O)[C@H]2O)c(=O)n1
- H2O [water]: CHEBI:15377; formula H2O, charge 0; SMILES O
Right side:
- cytidine: CHEBI:17562; formula C9H13N3O5, charge 0; SMILES Nc1ccn([C@@H]2O[C@H](CO)[C@@H](O)[C@H]2O)c(=O)n1
- phosphate [hydrogenphosphate]: CHEBI:43474; formula HO4P, charge -2; SMILES O=P([O-])([O-])O
Reaction SMILES (left to right): NC1=NC(=O)N([C@@H]2O[C@H](COP(=O)([O-])[O-])[C@@H](O)[C@H]2O)C=C1.[H]O[H]>>NC1=NC(=O)N([C@@H]2O[C@H](CO)[C@@H](O)[C@H]2O)C=C1.O=P([O-])([O-])O
Status: approved, chemically balanced.
Cross-references: EcoCyc RXN-14026; MetaCyc RXN-14026; KEGG R00511

Enzymes curated in Swiss-Prot (15 proteins, 9 organisms):
- Drosophila melanogaster (Fruit fly): cN-IIIB, 7-methylguanosine phosphate-specific 5'-nucleotidase (Q9W197; experimental; PMID:23223233, PMID:24603684)
- Homo sapiens (Human): NT5E, 5'-nucleotidase (P21589; experimental; PMID:22997138, PMID:34403084); NT5C3B, 7-methylguanosine phosphate-specific 5'-nucleotidase (Q969T7; experimental; PMID:23223233); NT5C3A, Cytosolic 5'-nucleotidase 3A (Q9H0P0; experimental; PMID:15968458)
- Rattus norvegicus (Rat): Nt5e, 5'-nucleotidase (P21588; experimental; PMID:1770988); Nt5c3b, 7-methylguanosine phosphate-specific 5'-nucleotidase (Q6AYP7; by similarity)
- Bos taurus (Bovine): NT5E, 5'-nucleotidase (Q05927; by similarity)
- Gallus gallus (Chicken): NT5C3B, 7-methylguanosine phosphate-specific 5'-nucleotidase (Q5ZKF6; by similarity)
- Mus musculus (Mouse): Nt5c3b, 7-methylguanosine phosphate-specific 5'-nucleotidase (Q3UFY7; by similarity); Nt5e, 5'-nucleotidase (Q61503; by similarity)
- Saccharomyces cerevisiae (strain ATCC 204508 / S288c) (Baker's yeast): SMN1, 5'-nucleotidase SMN1 (P38887; by similarity)
- Schizosaccharomyces pombe (strain 972 / ATCC 24843) (Fission yeast): efn1, 5'-nucleotidase efn1 (Q9HDU9; curator inference; PMID:39660919); efn2, 5'-nucleotidase efn2 (Q9US39; curator inference; PMID:39660919)
- Xenopus laevis (African clawed frog): Nt5c3b-b, 7-methylguanosine phosphate-specific 5'-nucleotidase B (Q2TAG6; by similarity); Nt5c3b-a, 7-methylguanosine phosphate-specific 5'-nucleotidase A (Q7ZWS2; by similarity)

Literature: PMID:15489502
